DOT1L signaling pathways map in different cancers
DOT1L as a Therapeutic Target: Insights into Epigenetic Regulation and Cancer Treatment. Hee-Joo Choi, et al. Biomol Ther (Seoul). 2025 Nov 1;33(6). PMC12580633, F2

DOT1L signaling pathways map in different cancers. This multi-panel figure illustrates the context-specific mechanisms of DOT1L. (A) In MLL-leukemia, MLL fusion proteins recruit DOT1L to HOXA/MEIS1, increasing H3K79 methylation and driving oncogenic gene expression. (B) In breast cancer, DOT1L upregulates MTDH, activating the NF-κB-HIF1α axis to promote angiogenesis. (C) In lung cancer, a gain-of-function mutation, DOT1L(R231Q), enhances H3K79me2 on the RAF1 promoter, activating the MAPK/ERK pathway. (D) In gastric cancer, DOT1L promotes CD44 expression through the Wnt/β-catenin signaling pathway. MLL, Mixed-lineage leukemia; HOXA, homeobox A gene cluster; MEIS1, Meis homeobox 1; MTDH, metadherin; NF-κB, nuclear factor kappa B; HIF1α, hypoxia-inducible factor 1-alpha; DOT1L(R231Q), DOT1L with arginine to glutamine mutation at position 231; RAF1, rapidly accelerated fibrosarcoma 1; MAPK/ERK, mitogen-activated protein kinase/extracellular signal-regulated kinase; Wnt/β-catenin, Wingless-related integration site/β-catenin signaling pathway; CD44, cluster of differentiation 44

Candidate Homo sapiens genes, from OCR of the figure and alias matching: DOT1L, MEIS1, MTDH, RAF1, CTNNB1, CD44
